Caption: IRI in pulmonary vascular endothelial cells. ① Reperfusion increases fluid shear stress to directly damage endothelial cells, leading to glycocalyx shedding. ② Reperfusion induces ROS storm generation in endothelial cells and leukocytes, causing glycocalyx shedding. ③ Reperfusion activates Ca2+ channels in endothelial cells, increases Ca2+ influx, and triggers cytokine storm, resulting in glycocalyx shedding. Reperfusion activates the NF-κB signaling pathway, enhances TNF-α transcription, and consequently leads to glycocalyx shedding. IRI, ischemia-reperfusion injury; NF-κB, nuclear factor-κB; ROS, reactive oxygen species; TNF, tumor necrosis factor
Paper: Tailored single-lung ventilation approaches and postoperative pulmonary outcomes in thoracic surgery. Yun Sha, et al. J Thorac Dis. 2025 Jul 28;17(7). PMC12340303, F2
Pathway figure: IRI in pulmonary vascular endothelial cells
